Reaction: Xanthan (MNXM1104692) + di-trans,octa-cis-undecaprenyl diphosphate (MNXM1364683) = 6-O-acetyl-beta-D-mannosyl-(1,4)-beta-D-glucoronate-(1,2)-alpha-N-acetyl-D-mannosyl-(1,3)-beta-D-glucosyl-(1,4)-alpha-D-glucosyl-PP-Und (MNXM12362)
Not balanced or not checked.
Compounds:
- Xanthan (MNXM1104692; seedM:cpd28348), C70H100O57*2, charge -4, SMILES [*][C@H]1[C@H](O[C@H]2O[C@H](COC(C)=O)[C@@H](O)[C@H](O)[C@@H]2O[C@@H]2O[C@H](C(=O)[O-])[C@@H](O[C@@H]3O[C@@H]4COC(C)(C(=O)[O-])O[C@H]4[C@H](O)[C@@H]3O)[C@H](O)[C@H]2O)[C@@H](O)[C@H](O[C@H]2[C@H](O)[C@@H](O)[C@@H](O[C@H]3[C@H](O[C@H]4O[C@H](COC(C)=O)[C@@H](O)[C@H](O)[C@@H]4O[C@@H]4O[C@H](C(=O)[O-])[C@@H](O[C@@H]5O[C@@H]6COC(C)(C(=O)[O-])O[C@H]6[C@H](O)[C@@H]5O)[C@H](O)[C@H]4O)[C@@H](O)[C@H](O[C@H]4[C@H](O)[C@@H](O)[C@@H]([*])O[C@@H]4CO)O[C@@H]3CO)O[C@@H]2CO)O[C@@H]1CO
- di-trans,octa-cis-undecaprenyl diphosphate (MNXM1364683; chebi:58405), C55H89O7P2, charge -3, SMILES CC(C)=CCC/C(C)=C/CC/C(C)=C/CC/C(C)=C\CC/C(C)=C\CC/C(C)=C\CC/C(C)=C\CC/C(C)=C\CC/C(C)=C\CC/C(C)=C\CC/C(C)=C\COP(=O)([O-])OP(=O)([O-])[O-]
- 6-O-acetyl-beta-D-mannosyl-(1,4)-beta-D-glucoronate-(1,2)-alpha-N-acetyl-D-mannosyl-(1,3)-beta-D-glucosyl-(1,4)-alpha-D-glucosyl-PP-Und (MNXM12362; metacycM:CPD-12782), C89H141O35P2, charge -3, SMILES C/C=C(/C)CC/C=C(/C)CC/C=C(/C)CC/C=C(/C)CC/C=C(/C)CC/C=C(/C)CC/C=C(/C)CC/C=C(/C)CC/C=C(\C)CC/C=C(\C)CC/C=C(\C)COP(=O)([O-])OP(=O)([O-])O[C@H]1O[C@H](CO)[C@@H](O[C@@H]2O[C@H](CO)[C@@H](O)[C@H](O[C@H]3O[C@H](COC(C)=O)[C@@H](O)[C@H](O)[C@@H]3O[C@@H]3O[C@H](C(=O)[O-])[C@@H](O[C@@H]4O[C@H](COC(C)=O)[C@@H](O)[C@H](O)[C@@H]4O)[C@H](O)[C@H]3O)[C@H]2O)[C@H](O)[C@H]1O

The same reaction in each source database:
- ModelSEED: N-acetyl-D-Man-beta-(1,4)- GlcA-beta-(1,2)-N-acetyl-D-Man-alpha-(1,3)-D-Glc-beta-(1,4)-Glc-alpha-1-diphosphoundecaprenol = Bactoprenyl diphosphate + Xanthan

Names: RXN-11804.c

Source identifiers: ModelSEED rxn22153
MetaNetX MNXR189280
